# C8y-C8y:C1b+*-*+C1c:C8x+C8y-C8x+C8y
KEGG reaction class RC02868 (atom-type changes at the reaction centre, the different atoms and the matched atoms)

[Substrate-product pairs]
L-Tryptophan / Indoleglycerol phosphate

[Reactions]
L-Serine + Indoleglycerol phosphate <=> L-Tryptophan + D-Glyceraldehyde 3-phosphate + H2O (R02722)

[Pathways]
Phenylalanine, tyrosine and tryptophan biosynthesis (rn00400)
Metabolic pathways (rn01100)
Biosynthesis of secondary metabolites (rn01110)
Biosynthesis of amino acids (rn01230)

[Orthologs]
tryptophan synthase [EC:4.2.1.20] (K01694)
tryptophan synthase alpha chain [EC:4.2.1.20] (K01695)
tryptophan synthase beta chain [EC:4.2.1.20] (K01696)
tryptophan synthase beta chain [EC:4.2.1.20] (K06001)
